A human gene variant entry

Variations:
- mutations; OmimVar: 608006

Networks:
- Cytoskeleton in muscle cells (nt06539)

Diseases:
- Dilated cardiomyopathy (H00294)

Name of this variant: LMOD2 mutation
KEGG variant 442721v1, Homo sapiens
Type: Loss of function
Gene: LMOD2  leiomodin-2

References:
- Ahrens-Nicklas RC et al. Disruption of cardiac thin filament assembly arising from a mutation in LMOD2: A novel mechanism of neonatal dilated cardiomyopathy. Sci Adv 5:eaax2066 (2019) PMID:31517052
